Rho-type GTPase-activating protein 1 (RGA1, YOR127W, UniProt P39083)

Organism: Saccharomyces cerevisiae S288C
General function: septin ring organization
Specific function: GTPase-activating protein (GAP) for CDC42 and/or RHO1. Negative regulator of the pheromone-response pathway through the STE20 protein kinase; acts at a step between the G-protein and the MAP kinase module. Dominant suppressor of bud emergence defect caused by deletion of IPL2/BEM2. Involved in the control of polarized cell growth and proper bud site selection.

Pathways:
Stress-activated signalling pathways: pheromone stress test 1 (PW012843)

Gene Ontology:
Function: budding cell apical bud growth; budding cell isotropic bud growth; establishment of cell polarity; cellular bud neck split septin rings; zinc ion binding; pheromone-dependent signal transduction involved in conjugation with cellular fusion; invasive growth in response to glucose limitation; pseudohyphal growth; actin filament organization; septin ring organization; GTPase activator activity